CRABP1: pathway-derived functional interactions
Reactome functional interaction network. Organism: Homo sapiens.

CRABP1 is acted on by [catalysis] CYP26A1, CYP26B1, CYP26C1.
CRABP1 is acted on by [expression control] ESR1.